Reaction: diphosphate (MNXM11) + H(+) (MNXM1) + AMP (MNXM728294) + (3S,5S)-carbapenam-3-caboxylate (MNXM7927) = ATP (MNXM3) + (2S,5S)-5-carboxymethylproline (MNXM9430)
Mass and charge balanced.
Compounds:
- diphosphate (MNXM11; chebi:33019), HO7P2, charge -3, SMILES [H]OP(=O)([O-])OP(=O)([O-])[O-]
- H(+) (MNXM1; mnx:PROTON), H, charge 1, SMILES [H+]
- AMP (MNXM728294; chebi:456215), C10H12N5O7P, charge -2, SMILES NC1=NC=NC2=C1N=CN2[C@@H]1O[C@H](COP(=O)([O-])[O-])[C@@H](O)[C@H]1O
- (3S,5S)-carbapenam-3-caboxylate (MNXM7927; chebi:73939), C7H8NO3, charge -1, SMILES O=C([O-])[C@@H]1CC[C@H]2CC(=O)N21
- ATP (MNXM3; chebi:30616), C10H12N5O13P3, charge -4, SMILES NC1=NC=NC2=C1N=CN2[C@@H]1O[C@H](COP(=O)([O-])OP(=O)([O-])OP(=O)([O-])[O-])[C@@H](O)[C@H]1O
- (2S,5S)-5-carboxymethylproline (MNXM9430; chebi:73962), C7H10NO4, charge -1, SMILES O=C([O-])C[C@@H]1CC[C@@H](C(=O)[O-])[NH2+]1

The same reaction in each source database:
- KEGG: ATP + (2S,5S)-trans-Carboxymethylproline <=> AMP + Diphosphate + (3S,5S)-Carbapenam-3-carboxylic acid
- MetaCyc: (2S,5S)-5-carboxymethyl proline + ATP => H+ + (3S,5S)-carbapenam-3-carboxylate + AMP + diphosphate
- Rhea: (2S,5S)-5-carboxymethylproline + ATP = (3S,5S)-carbapenam-3-caboxylate + AMP + diphosphate + H(+)
- ModelSEED: ATP + (2S,5S)-trans-Carboxymethylproline = PPi + AMP + 2 H+ + (3S,5S)-Carbapenam-3-carboxylate

Names: (2S,5S)-5-carboxymethylproline cyclo-ligase (AMP-forming); RXN-8948.c; carbapenam-3-carboxylate synthase
EC numbers: 6.3.3.6 (carbapenam-3-carboxylate synthase)
Source identifiers: KEGG R10556, MetaCyc RXN-8948, Rhea 36703, ModelSEED rxn25259
MetaNetX MNXR113886
